# Hydrolysis: reactions of human microbiome metabolites

Source: MiMeDB, the Microbial Metabolites Database

## Reactions (main precursor => main product)
L-Ascorbate 6-phosphate => 3-Keto-L-gulonate 6-phosphate; enzyme: Probable L-ascorbate-6-phosphate lactonase UlaG; found in 1 microbe, among them Escherichia coli; source PathBank
Alpha-Lactose => D-Glucose; enzyme: Beta-galactosidase; found in 1 microbe, among them Escherichia coli; source PathBank
Citric acid => cis-Aconitic acid; enzyme: Homoaconitase, mitochondrial; found in 1 microbe, among them Saccharomyces cerevisiae; source PathBank
cis-Aconitic acid => Isocitric acid; enzyme: Homoaconitase, mitochondrial; found in 1 microbe, among them Saccharomyces cerevisiae; source PathBank
Melibiose => D-Glucose; enzyme: Alpha-galactosidase; found in 1 microbe, among them Escherichia coli; source PathBank
6-Phosphonoglucono-D-lactone => 6-Phosphogluconic acid; enzyme: 6-phosphogluconolactonase; found in 1 microbe, among them Escherichia coli; source PathBank
L-Asparagine => L-Aspartic acid; enzyme: L-asparaginase 2; found in 1 microbe, among them Escherichia coli; source PathBank
Myo-inositol hexakisphosphate => 1-Myo-inositol 1,2,3,4,5-pentakisphosphate; enzyme: Phytase AppA; found in 1 microbe, among them Escherichia coli; source PathBank
Phosphotyrosine => L-Tyrosine; enzyme: Phytase AppA; found in 1 microbe, among them Escherichia coli; source PathBank
2-Oxepin-2(3H)-ylideneacetyl-CoA => 3-Oxo-5,6-dehydrosuberyl-CoA semialdehyde; enzyme: Bifunctional protein PaaZ; found in 1 microbe, among them Escherichia coli; source PathBank
3,5-Tetradecadienoyl-CoA => 3,5-tetradecadienoate; enzyme: Long-chain acyl-CoA thioesterase FadM; found in 1 microbe, among them Escherichia coli; source PathBank
3-Oxo-5,6-dehydrosuberyl-CoA semialdehyde => 3-Oxo-5,6-dehydrosuberyl-CoA; enzyme: Bifunctional protein PaaZ; found in 1 microbe, among them Escherichia coli; source PathBank
Fructoselysine-6-phosphate => L-Lysine; enzyme: Fructoselysine 6-phosphate deglycase; found in 1 microbe, among them Escherichia coli; source PathBank
BPG => D-Lactic acid; enzyme: Protein/nucleic acid deglycase 1; found in 1 microbe, among them Escherichia coli; source PathBank
L-Asparagine => L-Aspartic acid; enzyme: L-asparaginase 1; found in 1 microbe; source PathBank
cis-homoaconitate => (1R,2S)-homoisocitrate; enzyme: Homoaconitase, mitochondrial; found in 1 microbe; source PathBank
Trehalose => D-Glucose; enzyme: Cytosolic neutral trehalase; found in 1 microbe; source PathBank
Alpha-Lactose => Allolactose; enzyme: Beta-galactosidase; found in 1 microbe, among them Escherichia coli; source PathBank
Myo-inositol hexakisphosphate => D-Myo-inositol 1,2,4,5,6-pentakisphosphate; enzyme: 3-phytase; found in 16 microbes; source RHEA
3-Hydroxydodecanoyl-CoA => 3-Hydroxydodecanoic acid; enzyme: Acyl-CoA thioesterase 2; found in 2 microbes, among them Escherichia coli; source RHEA
1D-myo-inositol 2,5-bisphosphate => 1D-myo-Inositol 2-phosphate; enzyme: Phytase AppA; found in 1 microbe, among them Escherichia coli; source RHEA
LysoPC(18:0/0:0) => Octadecanoate (N-C18:0); enzyme: Lysophospholipase 3; found in 2 microbes; source RHEA
PC(16:1(9Z)/0:0) => (9Z)-hexadecenoic acid; enzyme: Lysophospholipase 3; found in 2 microbes; source RHEA
LysoPC(16:0/0:0) => hexadecanoic acid; enzyme: Lysophospholipase 3; found in 2 microbes; source RHEA
2,3-Dihydroxybenzoylserine => L-Serine; enzyme: Acylamidase; found in 1 microbe, among them Rhodococcus erythropolis; source RHEA
N2-succinyl-L-arginine => Succinic acid; enzyme: Acylamidase; found in 1 microbe, among them Rhodococcus erythropolis; source RHEA
PC(16:0/20:1(11Z)) => 11Z-Eicosenoic acid; enzyme: Lipid droplet phospholipase 1; found in 1 microbe; source RHEA
PC(20:4(5Z,8Z,11Z,14Z)/20:4(5Z,8Z,11Z,14Z)) => (5Z,8Z,11Z,14Z)-eicosatetraenoic acid; enzyme: Lipid droplet phospholipase 1; found in 1 microbe; source RHEA
PC(10:0/10:0) => Decanoate (N-C10:0); enzyme: cGAMP-activated phospholipase; found in 3 microbes, among them Vibrio cholerae, Escherichia coli; source RHEA
PC(14:0/14:0) => tetradecanoate (n-C14:0); enzyme: cGAMP-activated phospholipase; found in 3 microbes, among them Vibrio cholerae, Escherichia coli; source RHEA
PC(16:1(9Z)/18:0) => (9Z)-hexadecenoic acid; enzyme: cGAMP-activated phospholipase; found in 3 microbes, among them Vibrio cholerae, Escherichia coli; source RHEA
PC(20:4(5Z,8Z,11Z,14Z)/20:4(5Z,8Z,11Z,14Z)) => (5Z,8Z,11Z,14Z)-eicosatetraenoic acid; enzyme: cGAMP-activated phospholipase; found in 3 microbes, among them Vibrio cholerae, Escherichia coli; source RHEA
PC(16:0/20:1(11Z)) => hexadecanoic acid; enzyme: cGAMP-activated phospholipase; found in 3 microbes, among them Vibrio cholerae, Escherichia coli; source RHEA
Isopropyl palmitate => Isopropyl alcohol; enzyme: Carboxylesterase Culp1; found in 3 microbes, among them Mycobacterium tuberculosis, Mycobacterium bovis; source RHEA
Simvastatin (Lactone Form) => monacolin J; enzyme: Carboxylesterase Culp1; found in 3 microbes, among them Mycobacterium tuberculosis, Mycobacterium bovis; source RHEA
PC(16:1(9Z)/18:2(9Z,12Z)) => Linoleic acid; enzyme: Lipid droplet phospholipase 1; found in 1 microbe; source RHEA
PC(18:0/18:2(9Z,12Z)) => Linoleic acid; enzyme: Lipid droplet phospholipase 1; found in 1 microbe; source RHEA
PC(18:1(11Z)/18:2(9Z,12Z)) => Linoleic acid; enzyme: Lipid droplet phospholipase 1; found in 1 microbe; source RHEA
PC(18:2(9Z,12Z)/18:2(9Z,12Z)) => Linoleic acid; enzyme: Lipid droplet phospholipase 1; found in 1 microbe; source RHEA
PC(18:3(6Z,9Z,12Z)/18:2(9Z,12Z)) => Linoleic acid; enzyme: Lipid droplet phospholipase 1; found in 1 microbe; source RHEA
PC(18:3(9Z,12Z,15Z)/18:2(9Z,12Z)) => Linoleic acid; enzyme: Lipid droplet phospholipase 1; found in 1 microbe; source RHEA
PC(18:4(6Z,9Z,12Z,15Z)/18:2(9Z,12Z)) => Linoleic acid; enzyme: Lipid droplet phospholipase 1; found in 1 microbe; source RHEA
PC(20:1(11Z)/18:2(9Z,12Z)) => Linoleic acid; enzyme: Lipid droplet phospholipase 1; found in 1 microbe; source RHEA
PC(20:2(11Z,14Z)/18:2(9Z,12Z)) => Linoleic acid; enzyme: Lipid droplet phospholipase 1; found in 1 microbe; source RHEA
PC(20:3(5Z,8Z,11Z)/18:2(9Z,12Z)) => Linoleic acid; enzyme: Lipid droplet phospholipase 1; found in 1 microbe; source RHEA
PC(20:3(8Z,11Z,14Z)/18:2(9Z,12Z)) => Linoleic acid; enzyme: Lipid droplet phospholipase 1; found in 1 microbe; source RHEA
PC(20:4(5Z,8Z,11Z,14Z)/18:2(9Z,12Z)) => Linoleic acid; enzyme: Lipid droplet phospholipase 1; found in 1 microbe; source RHEA
PC(20:4(8Z,11Z,14Z,17Z)/18:2(9Z,12Z)) => Linoleic acid; enzyme: Lipid droplet phospholipase 1; found in 1 microbe; source RHEA
PC(22:0/18:2(9Z,12Z)) => Linoleic acid; enzyme: Lipid droplet phospholipase 1; found in 1 microbe; source RHEA
PC(22:1(13Z)/18:2(9Z,12Z)) => Linoleic acid; enzyme: Lipid droplet phospholipase 1; found in 1 microbe; source RHEA
PC(22:2(13Z,16Z)/18:2(9Z,12Z)) => Linoleic acid; enzyme: Lipid droplet phospholipase 1; found in 1 microbe; source RHEA
PC(24:0/18:2(9Z,12Z)) => Linoleic acid; enzyme: Lipid droplet phospholipase 1; found in 1 microbe; source RHEA
PC(14:0/20:4(5Z,8Z,11Z,14Z)) => Arachidonic acid; enzyme: Lipid droplet phospholipase 1; found in 1 microbe; source RHEA
PC(16:0/20:4(5Z,8Z,11Z,14Z)) => Arachidonic acid; enzyme: Lipid droplet phospholipase 1; found in 1 microbe; source RHEA
PC(16:1(9Z)/20:4(5Z,8Z,11Z,14Z)) => Arachidonic acid; enzyme: Lipid droplet phospholipase 1; found in 1 microbe; source RHEA
PC(18:0/20:4(5Z,8Z,11Z,14Z)) => Arachidonic acid; enzyme: Lipid droplet phospholipase 1; found in 1 microbe; source RHEA
PC(18:1(11Z)/20:4(5Z,8Z,11Z,14Z)) => Arachidonic acid; enzyme: Lipid droplet phospholipase 1; found in 1 microbe; source RHEA
PC(18:1(9Z)/20:4(5Z,8Z,11Z,14Z)) => Arachidonic acid; enzyme: Lipid droplet phospholipase 1; found in 1 microbe; source RHEA
PC(18:2(9Z,12Z)/20:4(5Z,8Z,11Z,14Z)) => Arachidonic acid; enzyme: Lipid droplet phospholipase 1; found in 1 microbe; source RHEA
PC(20:0/20:4(5Z,8Z,11Z,14Z)) => Arachidonic acid; enzyme: Lipid droplet phospholipase 1; found in 1 microbe; source RHEA
PC(20:1(11Z)/20:4(5Z,8Z,11Z,14Z)) => Arachidonic acid; enzyme: Lipid droplet phospholipase 1; found in 1 microbe; source RHEA
PC(22:0/20:4(5Z,8Z,11Z,14Z)) => Arachidonic acid; enzyme: Lipid droplet phospholipase 1; found in 1 microbe; source RHEA
PC(16:0/18:3(9Z,12Z,15Z)) => alpha-Linolenic acid; enzyme: Lipid droplet phospholipase 1; found in 1 microbe; source RHEA
PC(16:1(9Z)/18:3(9Z,12Z,15Z)) => alpha-Linolenic acid; enzyme: Lipid droplet phospholipase 1; found in 1 microbe; source RHEA
PC(18:0/18:3(9Z,12Z,15Z)) => alpha-Linolenic acid; enzyme: Lipid droplet phospholipase 1; found in 1 microbe; source RHEA
PC(18:1(11Z)/18:3(9Z,12Z,15Z)) => alpha-Linolenic acid; enzyme: Lipid droplet phospholipase 1; found in 1 microbe; source RHEA
PC(18:1(9Z)/18:3(9Z,12Z,15Z)) => alpha-Linolenic acid; enzyme: Lipid droplet phospholipase 1; found in 1 microbe; source RHEA
PC(18:2(9Z,12Z)/18:3(9Z,12Z,15Z)) => alpha-Linolenic acid; enzyme: Lipid droplet phospholipase 1; found in 1 microbe; source RHEA
PC(18:3(9Z,12Z,15Z)/18:3(9Z,12Z,15Z)) => alpha-Linolenic acid; enzyme: Lipid droplet phospholipase 1; found in 1 microbe; source RHEA
PC(20:0/18:3(9Z,12Z,15Z)) => alpha-Linolenic acid; enzyme: Lipid droplet phospholipase 1; found in 1 microbe; source RHEA
PC(20:1(11Z)/18:3(9Z,12Z,15Z)) => alpha-Linolenic acid; enzyme: Lipid droplet phospholipase 1; found in 1 microbe; source RHEA
PC(20:2(11Z,14Z)/18:3(9Z,12Z,15Z)) => alpha-Linolenic acid; enzyme: Lipid droplet phospholipase 1; found in 1 microbe; source RHEA
PC(20:3(5Z,8Z,11Z)/18:3(9Z,12Z,15Z)) => alpha-Linolenic acid; enzyme: Lipid droplet phospholipase 1; found in 1 microbe; source RHEA
PC(20:3(8Z,11Z,14Z)/18:3(9Z,12Z,15Z)) => alpha-Linolenic acid; enzyme: Lipid droplet phospholipase 1; found in 1 microbe; source RHEA
PC(22:0/18:3(9Z,12Z,15Z)) => alpha-Linolenic acid; enzyme: Lipid droplet phospholipase 1; found in 1 microbe; source RHEA
PC(22:1(13Z)/18:3(9Z,12Z,15Z)) => alpha-Linolenic acid; enzyme: Lipid droplet phospholipase 1; found in 1 microbe; source RHEA
PC(22:2(13Z,16Z)/18:3(9Z,12Z,15Z)) => alpha-Linolenic acid; enzyme: Lipid droplet phospholipase 1; found in 1 microbe; source RHEA
PC(24:1(15Z)/18:3(9Z,12Z,15Z)) => alpha-Linolenic acid; enzyme: Lipid droplet phospholipase 1; found in 1 microbe; source RHEA